YDR222W (SGD:S000002630)
GO-CAM causal activity model. Organism: Saccharomyces cerevisiae S288C.

Annotated activities:
- YDR222W has no recorded biological process [no data found: GO_REF:0000015]
- YDR222W has no recorded molecular function [no data found: GO_REF:0000015]
Other statements:
- YDR222W (located in cytoplasm) [high throughput direct assay: PMID 14562095]